Curated chemical-gene interactions, Comparative Toxicogenomics Database
Organism: organism not stated

The compound results in decreased activity of protein:
- HDAC1, HDAC6 (PMID 21936551)

Compound: largazole (MeSH C527895)
